Pathway figure: The proposed biosynthetic pathway of petrobactin (72)
Paper: Chemistry and Biology of Siderophores from Marine Microbes. Jianwei Chen, et al. Mar Drugs. 2019 Oct;17(10):562. PMC6836290, S6
